# Phosphonoformate
KEGG compound C06456
Also called: Foscarmet; Foscarnet

Properties
  Formula: CH3O5P
  Exact mass: 125.9718
  Mol weight: 126.01

Reactions
  Formylphosphonate <=> Phosphonoformate (R08866)
  Phosphonoformate + CTP <=> Phosphonoformyl-CMP + Diphosphate (R08867, EC 2.7.7.93)

Pathways
  Phosphonate and phosphinate metabolism (map00440)
  Biosynthesis of secondary metabolites (map01110)

Classification
  Anatomical Therapeutic Chemical (ATC) classification > J ANTIINFECTIVES FOR SYSTEMIC USE > J05 ANTIVIRALS FOR SYSTEMIC USE > J05A DIRECT ACTING ANTIVIRALS > J05AD Phosphonic acid derivatives > J05AD01 Foscarnet
  Drug groups > Antiviral > DG01937  Anti-cytomegalovirus agent > DG00651  Foscarnet

Comment
  ATC code: J05AD01
  Drug group: DG00651

Cross-references
  CAS: 4428-95-9
  PubChem: 8689
  ChEBI: 127780
  KNApSAcK: C00000800
  PDB-CCD: PPF[PDBj]
  NIKKAJI: J11.016G
